Organism: Homo sapiens

Regulation collected from pathway and interaction resources:
- MYC (Myc proto-oncogene protein) represses transcription of [this gene product] [TransmiR; PMID 20878079, 23028803]
- MYCN (N-myc proto-oncogene protein) activates (majority of sources) or inhibits [this gene product] [TransmiR; PMID 20080637, 27167114]
- AHR (Aryl hydrocarbon receptor) induces transcription of [this gene product] [TransmiR; PMID 24798859]
- ARNT (Aryl hydrocarbon receptor nuclear translocator) induces transcription of [this gene product] [TransmiR; PMID 24798859]
- ATF4 (Cyclic AMP-dependent transcription factor ATF-4) represses transcription of [this gene product] [TransmiR; PMID 22739985]
- E2F1 (Transcription factor E2F1) regulates transcription of [this gene product] [TransmiR; PMID 19034270]
- JUN (Transcription factor Jun) induces transcription of [this gene product] [TransmiR; PMID 24292682]
- MAX (Protein max) induces transcription of [this gene product] [TransmiR; PMID 20080637]
- NFE2L2 (Nuclear factor erythroid 2-related factor 2) represses transcription of [this gene product] [TransmiR; PMID 22739985]
- SP7 (Transcription factor Sp7) activates (majority of sources) or inhibits [this gene product] [ExTRI, TransmiR; PMID 22467200]
- TAFAZZIN (Tafazzin) induces transcription of [this gene product] [TransmiR; PMID 27797825]
- TEAD1 (Transcriptional enhancer factor TEF-1) induces transcription of [this gene product] [TransmiR; PMID 27797825]
- WWTR1 (WW domain-containing transcription regulator protein 1) induces transcription of [this gene product] [TransmiR; PMID 27797825]
- YAP1 (Transcriptional coactivator YAP1) induces transcription of [this gene product] [TransmiR; PMID 27797825]

Target: hsa-miR-93
Identifier: MIMAT0000093